Reaction: L-xylulose 5-phosphate = L-ribulose 5-phosphate
Mass and charge balanced.
Compounds:
- L-xylulose 5-phosphate (MNXM1238; chebi:57829), C5H9O8P, charge -2, SMILES O=C(CO)[C@H](O)[C@@H](O)COP(=O)([O-])[O-]
- L-ribulose 5-phosphate (MNXM901; chebi:58226), C5H9O8P, charge -2, SMILES O=C(CO)[C@@H](O)[C@@H](O)COP(=O)([O-])[O-]

The same reaction in each source database:
- BiGG: L-Ribulose 5-phosphate = L-Xylulose 5-phosphate
- KEGG: L-Ribulose 5-phosphate <=> L-Xylulose 5-phosphate
- MetaCyc: L-ribulose 5-phosphate <= L-xylulose 5-phosphate
- Rhea: L-ribulose 5-phosphate = L-xylulose 5-phosphate
- ModelSEED: L-ribulose-5-phosphate = L-Xylulose 5-phosphate

Names: L-xylulose 5-phosphate 3-epimerase; L-ribulose-5-phosphate 3-epimerase; R03244; Ribulose Phosphate 3 Epimerase; SgaU; UlaE; JM_Cre_77; ribulose-phosphate 3-epimerase
EC numbers: 5.-.-.-; 5.1.3.1 (ribulose-phosphate 3-epimerase); 5.1.3.22 (L-ribulose-5-phosphate 3-epimerase)
Source identifiers: BiGG X5PL3E, KEGG R03244, MetaCyc LXULRU5P-RXN, Rhea 18497, ModelSEED rxn02321, ModelSEED rxn33862
MetaNetX MNXR105224
